The Diamidocarbazole Substituted Anion Transporter (DSAT) Family (TC 2.B.63)

Transporter Classification Database family. Class 2: Electrochemical Potential-driven Transporters; subclass 2.B: Nonribosomally synthesized porters.

The Diamidocarbazole Substituted Anion Transporter (DSAT) Family

Maslowska-Jarzyna et al. 2021 established 1,8-diamidocarbazoles as a versatile platform for the development of active chloride carriers. They investigated the influence of various electron-withdrawing substituents in positions 3 and 6 of the carbazole core on the chloride transport activity of these anionophores. Using a lucigenin assay and large unilamellar vesicles as models, the 3,6-dicyano- and 3,6-dinitro- substituted receptors were found to be highly active and perfectly deliverable chloride transporters, with EC50,270s value as low as 22 nM for Cl-/NO3 - exchange. Mechanistic studies revealed that diamidocarbazoles form 1:1 complexes with chloride in lipid bilayers and facilitate chloride/nitrate exchange by a carrier mechanism. Owing to its increased acidity, the 3,6-dinitro-substituted receptor acts as a pH-switchable transporter, with a physiologically relevant apparent pKa of 6.4. (Maslowska-Jarzyna et al. 2021).

Synthetic ionophores can also transport bicarbonate and chloride anions across lipid bilayers. Maslowska-Jarzyna et al. 2022 studied the bicarbonate and chloride transport by carbazoles with two amido/thioamido groups using a bicarbonate-sensitive europium(III) probe in liposomes and demonstrated a transporter concentration dependence. This was explained by a combination of two distinct transport mechanisms: HCO3-/Cl- exchange and a combination of unassisted CO2 diffusion and HCl transport, of which the respective contributions were quantified. The compounds studied were found to be highly potent HCl transporters. Based on mechanistic insights into anion transport, the authors tested the antimicrobial activity of these compounds and found a good correlation between their ion transport properties and their activity against Gram-positive bacteria (Maslowska-Jarzyna et al. 2022).

Structurally related 1,8-diamidocarbazoles have been studied as putative anion transporters by Chmielewski and co-workers. A family of compounds with general structure 9 (Figure below) was prepared, and their anion complexation, fluorescent sensing and anion transport properties across POPC membranes were studied. Various factors can affect the ability of compounds to transport anions including their lipophilicity, size and affinity for anionic guests. Derivatives with R1 = Cl and R2 = iso-butyl or tert-butyl were found to be the most active transporters in a chloride/nitrate exchange assay with EC50 values of 0.184 and 0.097 μM, respectively, demonstrating considerably more potent anion transport properties than the isophthalamides (TC Family 2.B.78). These compounds were also shown to be capable of facilitating chloride/bicarbonate antiport (Davis et al. 2020).

The general structure of 1,8-diamidocarbazoles 9 investigated as fluorescent anion transporters (Davis et al. 2020).